ADNP (activity-dependent neuroprotector homeobox)
Signalling relations curated in SPIKE. Organism: Homo sapiens.

- Upstream: ATM regulates (effect not stated) ADNP by phosphorylation [Matsuoka 2007, PMID 17525332]
- Interacts with: DBP [PMID 15140983]; PLCG1 [PMID 17474147]